Aggrecan (cpd22316) in ModelSEED biochemistry

Synonyms: chondroitin sulfate proteoglycan 1

MetaCyc Aggrecan

Consumed in:
- Aggrecan <=> Aggrecan-Cleavage-products (rxn22060, EC 3.4.24.82)
- H2O + Aggrecan <=> Aggrecan-Cleavage-products (rxn46281, EC 3.4.24.82)